Relations of Homo sapiens LINC02035 in Comparative Toxicogenomics Database, through Pathway Commons

LINC02035 is affected by 17beta-estradiol [PMID 31614463]; Lactic Acid [PMID 30851411]; N,N-diethyl-m-toluamide [PMID 28991164]; aristolochic acid A [PMID 33212167]; benzo[a]pyrene [PMID 27901495]; bisphenol A [PMID 31601247]; doxorubicin [PMID 29803840]; fipronil [PMID 28991164]; sodium arsenite [PMID 34032870]; temozolomide [PMID 31758290].